FSL-1 lipoprotein, synthetic
Gallus gallus, Comparative Toxicogenomics Database, MeSH C460864

FSL-1 lipoprotein, synthetic results in increased expression of mRNA:
- IL1B, IL6, NOS2, TLR1, TLR2, TLR2A, TLR6 (PMID 23405061)

Interactions in context:
- 2-(4-morpholinyl)-8-phenyl-4H-1-benzopyran-4-one inhibits the reaction [FSL-1 lipoprotein, synthetic results in increased expression of TLR1 mRNA] (PMID 23405061)
- 2-Aminopurine inhibits the reaction [FSL-1 lipoprotein, synthetic results in increased expression of TLR1 mRNA] (PMID 23405061)
- alpha-cyano-(3,4-dihydroxy)-N-benzylcinnamide inhibits the reaction [FSL-1 lipoprotein, synthetic results in increased expression of TLR1 mRNA] (PMID 23405061)
- [FSL-1 lipoprotein, synthetic co-treated with 2-(2-amino-3-methoxyphenyl)-4H-1-benzopyran-4-one] results in increased expression of TLR1 mRNA (PMID 23405061)
- [FSL-1 lipoprotein, synthetic co-treated with celastrol] results in increased expression of TLR1 mRNA (PMID 23405061)
- [FSL-1 lipoprotein, synthetic co-treated with Chloroquine] results in increased expression of TLR1 mRNA (PMID 23405061)
- [FSL-1 lipoprotein, synthetic co-treated with SB 203580] results in increased expression of TLR1 mRNA (PMID 23405061)
- [FSL-1 lipoprotein, synthetic co-treated with U 0126] results in increased expression of TLR1 mRNA (PMID 23405061)
- [FSL-1 lipoprotein, synthetic co-treated with Wortmannin] results in increased expression of TLR1 mRNA (PMID 23405061)
- pyrazolanthrone inhibits the reaction [FSL-1 lipoprotein, synthetic results in increased expression of TLR1 mRNA] (PMID 23405061)
- 2-(4-morpholinyl)-8-phenyl-4H-1-benzopyran-4-one inhibits the reaction [FSL-1 lipoprotein, synthetic results in increased expression of TLR2 mRNA] (PMID 23405061)
- 2-Aminopurine inhibits the reaction [FSL-1 lipoprotein, synthetic results in increased expression of TLR2 mRNA] (PMID 23405061)
- alpha-cyano-(3,4-dihydroxy)-N-benzylcinnamide inhibits the reaction [FSL-1 lipoprotein, synthetic results in increased expression of TLR2 mRNA] (PMID 23405061)
- celastrol inhibits the reaction [FSL-1 lipoprotein, synthetic results in increased expression of TLR2 mRNA] (PMID 23405061)
- [FSL-1 lipoprotein, synthetic co-treated with SB 203580] results in increased expression of TLR2 mRNA (PMID 23405061)
- SB 216763 inhibits the reaction [FSL-1 lipoprotein, synthetic results in increased expression of TLR2 mRNA] (PMID 23405061)
- U 0126 inhibits the reaction [FSL-1 lipoprotein, synthetic results in increased expression of TLR2 mRNA] (PMID 23405061)
- Wortmannin inhibits the reaction [FSL-1 lipoprotein, synthetic results in increased expression of TLR2 mRNA] (PMID 23405061)
- [FSL-1 lipoprotein, synthetic co-treated with 2-(2-amino-3-methoxyphenyl)-4H-1-benzopyran-4-one] results in increased expression of TLR2A mRNA (PMID 23405061)
- [FSL-1 lipoprotein, synthetic co-treated with 2-Aminopurine] results in increased expression of TLR2A mRNA (PMID 23405061)
- [FSL-1 lipoprotein, synthetic co-treated with Chloroquine] results in increased expression of TLR2A mRNA (PMID 23405061)
- [FSL-1 lipoprotein, synthetic co-treated with SB 203580] results in increased expression of TLR2A mRNA (PMID 23405061)
- [FSL-1 lipoprotein, synthetic co-treated with U 0126] results in increased expression of TLR2A mRNA (PMID 23405061)
- 2-(4-morpholinyl)-8-phenyl-4H-1-benzopyran-4-one inhibits the reaction [FSL-1 lipoprotein, synthetic results in increased expression of TLR6 mRNA] (PMID 23405061)
- 2-Aminopurine inhibits the reaction [FSL-1 lipoprotein, synthetic results in increased expression of TLR6 mRNA] (PMID 23405061)
- alpha-cyano-(3,4-dihydroxy)-N-benzylcinnamide inhibits the reaction [FSL-1 lipoprotein, synthetic results in increased expression of TLR6 mRNA] (PMID 23405061)
- [FSL-1 lipoprotein, synthetic co-treated with celastrol] results in increased expression of TLR6 mRNA (PMID 23405061)
- U 0126 inhibits the reaction [FSL-1 lipoprotein, synthetic results in increased expression of TLR6 mRNA] (PMID 23405061)
